4'-hydroxyechinenone (cpd33828) in ModelSEED biochemistry

formula C40H54O2, charge 0, mass 566.865; SMILES CC1=C(/C=C/C(C)=C/C=C/C(C)=C/C=C/C=C(C)/C=C/C=C(C)/C=C/C2=C(C)C(O)CCC2(C)C)C(C)(C)CCC1=O; InChIKey RONAGRFBGGXGHB-DKLMTRRASA-N

MetaCyc CPD-17652

Formed in:
- O2 + Echinenone + Donor-H2 <=> H2O + Acceptor + 4'-hydroxyechinenone (rxn41242)
- 3,4,3',4'-tetradehydroisozeaxanthin + Donor-H2 <=> Acceptor + 4'-hydroxyechinenone (rxn41370)
Consumed in:
- Acceptor + 4'-hydroxyechinenone <=> Canthaxanthin + Donor-H2 (rxn43265)
- O2 + Donor-H2 + 4'-hydroxyechinenone <=> H2O + Acceptor + 4',4'-dihydroxyechinenone (rxn43524)